4-(cytidine 5'-diphospho)-2-C-methyl-D-erythritol kinase (EC 2.7.1.148): catalytic mechanism

4-(cytidine 5'-diphospho0-2-C-methyl-D-erythritol (CDP-ME) kinase catalyses phosphorylation of the 2-hydroxyl group of CDP-ME, the fourth step of the dimethylallyl diphosphate (DMAPP) and isopentenyl diphosphate (IPP) biosynthesis pathways. IPP and DMAPP are universal precursors of isoprenoids, an important family of natural products, such as sterols, dilichols, triterpernes and ubiquinones and thus contribute to many biological functions. Two biosynthetic routes to IPP and DMAPP have evolved. Eukaryotes, archaebacteria and a few eubacteria uses the mevalonate pathway but in most eubacteria, algae, chloroplasts and cyanobacteria, the 1-deoxy-D-xylulose-5-phosphate (DOXP) pathway is used. The bacteria using DOXP pathway include some that cause serious human diseases and since the enzymes in DOXP pathway have no ortholog in human, they are the target for structure-based antimicrobial drug development.
Reference protein: 4-diphosphocytidyl-2-C-methyl-D-erythritol kinase, ispE (Q8FI04) of Escherichia coli O6:H1 (strain CFT073 / ATCC 700928 / UPEC)
Reaction: 4-CDP-2-C-methyl-D-erythritol(2-) (CHEBI:57823) + ATP(4-) (CHEBI:30616) => ADP(3-) (CHEBI:456216) + 4-CDP-2-C-methyl-D-erythritol 2-phosphate(4-) (CHEBI:57919) + hydron (CHEBI:15378)

Catalytic residues:
- Lys10 (Lys10 in PDB 1oj4 chain A, CATH 3.30.230.10): electrostatic stabiliser, hydrogen bond donor
- Asp141 (Asp141 in PDB 1oj4 chain A, CATH 3.30.230.10): activator, proton acceptor, proton donor

Mechanism proposal 1 (rating 3 of 3): The catalysis is most likely to follow an associative in-line mechanism to form a pentacovalent intermediate. Asp141 acts as a base to deprotonate the hydroxyl group of CDP-ME to promote its nucleophilic attack on the terminal phosphate of ATP. Lys10 stabilises the transition state by interacting with the oxygen of the hydroxyl group. Additionally, a magnesium cation is needed for catalysis but no crystal structure of CDP-ME has been solved with the cofactor present.
Step 1. Asp141 deprotonates the hydroxyl group on the substrate. This increases the nucleophilicity of the substract to then attack the gamma phosphate on ATP in an inline nucleophilic substitution.
Step 2. Inferred reaction step to regenerate active site.
Chemical components: overall product formed, bimolecular nucleophilic substitution, proton transfer, overall reactant used, native state of enzyme regenerated
References: Crystal Structure of 4-(Cytidine 5'-diphospho)-2-C-methyl-D-erythritol kinase, an Enzyme in the Non-mevalonate Pathway of Isoprenoid Synthesis (PMID:12771135); Biosynthesis of isoprenoids: Crystal structure of 4-diphosphocytidyl-2C-methyl-D-erythritol kinase (PMID:12878729); The Methylerythritol Phosphate Pathway to Isoprenoids. (PMID:27995802)
